Reaction: H2O + Pustulan <-> Unknown (SABIO-RK)

Acremonium persicinum: glucan endo-1,6-beta-glucosidase (EC 3.2.1.75). Source: Purification and characterization of an extracellular (1 --> 6)-beta-glucanase from the filamentous fungus Acremonium persicinum (PMID 8670160).
  Pustulan + H2O => Unknown; rate law Michaelis-Menten; pH 5, 40 °C; concentration(Pustulan) 0.2 to 10 mg/ml, kcat 172 s^-1, Km(Pustulan) 1.28 mg/ml, kcat/Km(Pustulan) 2.29e+06 M^-1 s^-1
Candida albicans: glucan 1,3-beta-glucosidase (EC 3.2.1.58), XOG1 (P29717). Source: Hydrolase and transferase activities of the beta-1,3-exoglucanase of Candida albicans (PMID 10469155).
  H2O + Pustulan => Unknown; rate law Michaelis-Menten; pH 5.6, 30 °C; concentration(Pustulan) 0.0002 to 0.008 M, kcat 13 s^-1, Km(Pustulan) 17.9 mg/ml
Eupenicillium brefeldianum: glucan endo-1,6-beta-glucosidase (EC 3.2.1.75). Source: Purification and properties of a beta-1,6-glucanase from Penicillium brefeldianum (PMID 6508737).
  H2O + Pustulan => Unknown; rate law Michaelis-Menten; pH 4.2, 50 °C; Vmax 0.0104 mol s^-1 g^-1, concentration(Pustulan) 0.44 to 5 mg/ml, Km(Pustulan) 2.78 mg/ml
Trichoderma harzianum: glucan endo-1,6-beta-glucosidase (EC 3.2.1.75). Source: Purification and properties of a basic endo-beta-1,6-glucanase (BGN16.1) from the antagonistic fungus Trichoderma harzianum (PMID 10491168).
  Pustulan + H2O => Unknown; tissue mycelium; rate law Michaelis-Menten; pH 5.5, 37 °C; Vmax 0.0052 mol s^-1 g^-1, concentration(Pustulan) 0.5 to 20 mg/ml, Km(Pustulan) 0.8 mg/ml
Trichoderma harzianum: glucan endo-1,6-beta-glucosidase (EC 3.2.1.75). Source: Purification and characterization of an endo-beta-1,6-glucanase from Trichoderma harzianum that is related to its mycoparasitism (PMID 7896713).
  Pustulan + H2O => Unknown; tissue mycelium; rate law Michaelis-Menten; pH 5.5, 37 °C; Vmax 0.003733 mol s^-1 g^-1, Km(Pustulan) 2.4 mg/ml, concentration(Pustulan) 0.5 to 20 mg/ml
Trichoderma harzianum: glucan endo-1,6-beta-glucosidase (EC 3.2.1.75), Q8J0I9. Source: BGN16.3, a novel acidic beta-1,6-glucanase from mycoparasitic fungus Trichoderma harzianum CECT 2413 (PMID 15982190).
  Pustulan + H2O => Unknown; rate law Michaelis-Menten; Vmax 0.0065 mol s^-1 g^-1, Km(Pustulan) 1.1 mg/ml